glutamate removal from folates

Organism: Homo sapiens
Source: HumanCyc (Pathway Commons 12) PWY-2161B

General Background Folates are required in a variety of reactions (known as one-carbon metabolism), where they act as carriers of one-carbon units in various oxidation states. These one-carbon units are utilized in the biosynthesis of various cellular components, including glycine, methionine, formylmethionine, thymidylate, pantothenate and purine nucleotides. Folate is modified in cells by successive additions of glt residues, forming folate polyglutamates (or folylpoly-γ-glutamates) (see folate polyglutamylation). Most of the glutamate residues are added by γ-carboxy-linked polyglutamylation via an amide linkage to the γ-carboxylate group of the folate or folate derivative. Since these isopeptide bonds are different from the more common α-carboxyl-linked amide bonds, they are not hydrolyzed by most peptidases or proteases. About This Pathway As humans are not able to synthesize folate in vivo, they are absolutely dependent on nutritional sources, making folate a vitamin. Food folates exist mainly as the polyglutamylated forms 5-methyl-tetrahydrofolate (5-methyl-H4PteGlun) and 10-formyl-tetrahydrofolate (formyl-H4PteGlun) (PMID 405403). In humans, during the absorption of food folates, which are usually polyglutamylated, the folate derivatives are hydrolyzed to a mono-glutamate level prior to transport by the enzyme hs06361-monomer. The monoglutamylated forms are then metabolized within the enterocyte into 5-methyl-H4PteGlu1. This monoglutamyl folate coenzyme is the plasma form of the vitamin (PMID 13906633, 2736319), and is transported to peripheral tissues where it is demethylated by the vitamin B12-dependent methionine synthase to monoglutamyl tetrahydrofolate (H4PteGlu1). γ-Glutamyl hydrolases exhibit either endo- or exopeptidase activity, depending on the tissue of origin (PMID 6547136). In mammals they are often lysosomal with an acidic pH optimum (PMID 2174100). The enzyme is often sulfhydryl and zinc dependent (PMID 2867095, 2341911), may be heavily glycosylated (PMID 1150668, 8343522).

Steps:

Step 1. a folylpolyglutamate(n+1) + H2O = L-glutamate + a folylpolyglutamate(n)
Equation: H2O + a folate -> glt + a folate
Location: cytosol
Enzyme or catalyst: GH (GGH) [lysosome] (EC 3.4.19.9)
Where:
  a folate = folic acids
PMID: 8816764

Participating genes (1): GGH